Complex: CERF chromatin remodelling complex, Smarca1 variant
Organism: Mus musculus
Complex Portal accession: CPX-454
Also called: Cat eye syndrome critical region protein 2:Smarca1 complex; Cecr2:Snf2l complex; Cecr2-containing-remodeling factor complex
Assembly: Heterodimer

Chromatin remodelling complex which plays a role in neural tube closure and reproduction. CERF complex facilitates the perturbation of chromatin structure in an ATP-dependent manner. Cerc2 Loss-of-function mutations results in lethal neural tube defect and is associated with suboptimal spermatogenesis in mice that reach adulthood.

Gene Ontology: neural tube closure (GO:0001843); CERF complex (GO:0090537); ATPase-dependent chromatin remodeler activity (GO:0140658); chromatin remodeling (GO:0006338)

Components:
- Cecr2 (Chromatin remodeling regulator CECR2, UniProt E9Q2Z1), 1 copy
- Smarca1 (SWI/SNF-related matrix-associated actin-dependent regulator of chromatin subfamily A member 1, UniProt Q6PGB8), 1 copy

EC: 3.6.4.-
Rhea reactions: RHEA:13065
Evidence: physical interaction evidence used in manual assertion (ECO:0000353); intact:EBI-59036488
References: PMID 34197713